Hydroperoxy-epoxy-eicosatrienoates
==================================

SwissLipids class SLM:000508841.
Parent class: Eicosanoid derivatives
ChEBI: CHEBI:133652
Lipid structures in the class: 4